sintGEM: Sesquiterpenoid and triterpenoid biosynthesis
Organism: Sungouiella intermedia
1 reaction and 1 gene.

1. squalene synthase (r_1012), EC 2.5.1.21
   2 farnesyl diphosphate + H+ + NADPH => 2 diphosphate + NADP(+) + squalene  (cytoplasm)
   Genes: YHR190W [Seq_5517]